2-Oxoaldehyde
KEGG compound C00538

Properties
  Formula: C2HO2R

Reactions
  2-Oxoaldehyde + NAD+ + H2O <=> 2-Oxo acid + NADH + H+ (R01337, EC 1.2.1.23)
  2-Oxoaldehyde + NADP+ + H2O <=> 2-Oxo acid + NADPH + H+ (R01338, EC 1.2.1.49)

Comment
  Generic compound in reaction hierarchy

Cross-references
  PubChem: 3819
  ChEBI: 27659
